Curated chemical-gene interactions, Comparative Toxicogenomics Database
Organism: Canis lupus familiaris

Effects on cell and tissue processes:
- the compound results in increased cell death, in Liver, Hepatocytes (PMID 25660481)

Compound: Aflatoxin B1 (MeSH D016604)
